Regulon: RpoN regulon
Species: Lawsonia intracellularis PHE/MN1-00
Database: RegPrecise 3
Biological process: Zinc homeostasis; Nitrogen metabolism; Motility; Metabolite transport; Intercellular adhesion; Cell wall metabolism
Regulator family: Sigma54
Regulator locus tag: LI0457
Regulog: RpoN - Desulfovibrionales
Regulator type: Transcription factor
Size: 39 genes in 19 operons
Method: comparative genomics reconstruction; positions are relative to the first gene's start codon

Regulated operons:
Operon LI0700
  Site: TTTGGCATGTGCATTGCTT at -80 (score 5.1)
  LI0700: TPR repeat-containing protein
Operon flgE
  Site: CTTGGCATGGCTTCTGCTT at -77 (score 5.2)
  flgE (LI0348): Flagellar hook protein FlgE
Operon LI0507
  Site: TAAGGCCTAAAATTTGCAT at -62 (score 3.9)
  LI0507: hypothetical protein
Operon fliK
  Site: TTTGGAACACTCCTTGTAC at -44 (score 4.5)
  fliK (LI0568): Flagellar hook-length control protein FliK
Operon flgD-flgE
  Site: CTTGGCACATAACATGCAT at -82 (score 4.4)
  flgD (LI0567): Flagellar basal-body rod modification protein FlgD
  flgE (LI0566): Flagellar hook protein FlgE
Operon DVU0518-flgK-flgL-fliW
  Site: TTTGGTATAAAAGCTGCAT at -62 (score 3.8)
  DVU0518 (LI0746): FlgN family protein
  flgK (LI0747): flagellar hook-associated protein FlgK
  flgL (LI0748): Flagellar hook-associated protein FlgL
  fliW (LI0749): Flagellar assembly factor FliW
Operon lpxC
  Site: TTTGGATCGTTTATTGCAT at -40 (score 4.3)
  lpxC (LI0627): UDP-3-O-[3-hydroxymyristoyl] N-acetylglucosamine deacetylase (EC 3.5.1.-)
Operon fliC
  Site: ATTGGTATATCCATTGCAT at -56 (score 4.2)
  fliC (LI0570): Flagellin protein FlaA
Operon LI1017-LI1016
  Site: AATGGCTCACCTCTTGCAA at -60 (score 4.4)
  LI1017: hypothetical protein
  LI1016: hypothetical protein
Operon LI0899
  Site: AATAGTATGAATATTGCAT at -60 (score 3.5)
  LI0899: hypothetical protein
Operon LI1157-LI1158-LI1159
  Site: TTTGGCATAGTCTCTGCAG at -193 (score 4.7)
  LI1157: Type III secretion chaperone protein for YopD (SycD)
  LI1158: Type III secretion host injection protein (YopB)
  LI1159: hypothetical protein
Operon LI1156
  Site: ATTGGTATACTCTTTGCTG at -151 (score 4.6)
  LI1156: hypothetical protein
Operon LI0277
  Site: TTAGGCATAGTTTTTGATT at -57 (score 4.4)
  LI0277: hypothetical protein
Operon flgF-flgG-flgA-flgH-flgI-flgJ
  Site: CTTGGTATAACTTTTGCTA at -147 (score 4.6)
  flgF (LI0740): Flagellar basal-body rod protein FlgF
  flgG (LI0741): Flagellar basal-body rod protein FlgG
  flgA (LI0742): Flagellar basal-body P-ring formation protein FlgA
  flgH (LI0743): Flagellar L-ring protein FlgH
  flgI (LI0744): Flagellar P-ring protein FlgI
  flgJ (LI0745): Flagellar protein FlgJ [peptidoglycan hydrolase] (EC 3.2.1.-)
Operon fliJ-flbB-truA
  Site: TTAGGAATATTTTTTGCAT at -73 (score 4.3)
  fliJ (LI1060): Flagellar biosynthesis chaperone FliJ
  flbB (LI1061): Flagellar protein FlbB
  truA (LI1062): tRNA pseudouridine synthase A (EC 4.2.1.70)
Operon fliG-fliH-fliI
  Site: ATAGGCATGCAGATTGCAT at -108 (score 4.4)
  fliG (LI0856): Flagellar motor switch protein FliG
  fliH (LI0855): Flagellar assembly protein FliH
  fliI (LI0854): flagellar protein export ATPase FliI
Operon flgB-flgC-fliE-fliF
  Site: TATGGCATATGTTTTGCTT at -68 (score 5)
  flgB (LI0860): Flagellar basal-body rod protein FlgB
  flgC (LI0859): Flagellar basal-body rod protein FlgC
  fliE (LI0858): Flagellar hook-basal body complex protein FliE
  fliF (LI0857): Flagellar M-ring protein FliF
Operon LI0887
  Site: CTTGGCAAGCTTTTTGCTT at -53 (score 5.3)
  LI0887: hypothetical protein
Operon fliD-fliS
  Site: TTTGGCACTTTATTTGCTG at -61 (score 4.7)
  fliD (LI0211): Flagellar hook-associated protein FliD
  fliS (LI0210): Flagellin-specific chaperone FliS
